ROR2 (Homo sapiens): relations recorded in Comparative Toxicogenomics Database
This database curates links between chemicals and genes. Its gene-to-gene pairs are inferred by rule, often only because both genes are linked to the same chemical, so the cited papers may not show a direct effect.

ROR2 has its expression controlled by NOG [PMID 27188386]; TGFB1 [PMID 30165855].
ROR2 is affected by (+)-catechin [PMID 24763279]; (-)-epigallocatechin 3-gallate [PMID 22079256]; 17beta-estradiol [PMID 30165855]; 2,3,7,8-tetrachlorodibenzodioxine [PMID 12377990, 17586704]; BKM120 [PMID 36139627]; CGP 52608 [PMID 28238834]; N(alpha)-methyl-L-tryptophan [PMID 31054353]; Resveratrol [PMID 23557933]; aflatoxin B1 [PMID 30157460]; all-trans-retinoic acid [PMID 33167477]; benzo[a]pyrene [PMID 27901495, 30157460, 32234424]; benzo[e]pyrene [PMID 30157460]; bisphenol A [PMID 15223131]; butanal [PMID 26079696]; chromium(6+) [PMID 30690063]; dorsomorphin [PMID 27188386]; doxorubicin [PMID 29803840]; methapyrilene [PMID 30157460]; paracetamol [PMID 29067470]; pentanal [PMID 26079696]; perfluorooctane-1-sulfonic acid [PMID 25812627, 33138996]; perfluorooctanoic acid [PMID 25812627]; polychlorobiphenyl [PMID 21334430]; potassium chromate [PMID 22079256, 22714537]; sodium arsenite [PMID 34032870].
ROR2 is affected by sotorasib [PMID 36139627]; sunitinib [PMID 31533062]; trametinib [PMID 36139627]; trichostatin A [PMID 24935251, 26272509, 27188386]; valproic acid [PMID 23179753, 24896083, 24935251, 25979313, 26272509, 27188386 and 2 more].
ROR2 is in a complex with RORA.